Protein: WNK4 (WNK lysine deficient protein kinase 4)
Species: Homo sapiens
Database: PhosphoSitePlus regulatory sites
Protein type: EC 2.7.11.1; KINASE; Kinase, protein; Protein kinase, Other; Protein kinase, Ser/Thr (non-receptor)
UniProt: Q96J92

Modified sites with a known effect (8):
- S335 phosphorylation: KRASFAKsVIGTPEF | domain Pkinase | function: enzymatic activity, induced | note: required for NCCT activation | PMID 25542968
- S1022 phosphorylation: GRFQVTSsKEPAEPL | function: molecular association, regulation; ubiquitination | protein binding: ubiquitin (induced) | PMID 33376515
- Y1113 phosphorylation: PSPVWMNySYSSLCL | function: activity, inhibited | note: WNK4 inhibition of ROMK channels | PMID 25805816
- Y1115 phosphorylation: PVWMNYSySSLCLSS | function: activity, inhibited | note: WNK4 inhibition of ROMK channels | PMID 25805816
- Y1164 phosphorylation: KKEIEDLySRLGKQP | function: molecular association, regulation | protein binding: SHP-2 (induced) | note: SGK1-induced reversion of WNK4s ROMK inhibition | PMID 25805816
- S1190 phosphorylation: SSRQRRLsKGSFPTS | function: activity, induced; phosphorylation | note: inhibits phosphorylation at S1201; BK channel activity induced; regulates NKCC2 activity | PMID 23054253; 23673010
- S1201 phosphorylation: FPTSRRNsLQRSEPP | function: activity, induced; phosphorylation | note: decrease phosphorylation of S1217; regulates NKCC2 activity | PMID 23054253
- S1217 phosphorylation: PGIMRRNsLSGSSTG | function: activity, induced | note: BK channel activity induced; regulates NKCC2 activity | PMID 23054253; 23673010
